Organism: Rhodospirillales
Source: RegPrecise 3
Regulator type: Transcription factor
Regulation mode: repressor
Genomes: Gluconacetobacter diazotrophicus PAl 5 (2 genes); Azospirillum sp. B510 (2 genes); Gluconobacter oxydans 621H (2 genes); Acetobacter pasteurianus IFO 3283-01 (2 genes)
Most common sites: CATATAGCTTATTGCATATT, AATATGCAATAAGCTATATG, AGTATAGCGCCTTGCATACT, AGTATGCAAGGCGCTATACT, ATTATTCACGGCGGAATAAA, AATATAGCATGTTGAATATT

Regulated gene orthologs, most conserved first:
- mntH (Manganese transporter, NRAMP family): 4 of 4 genomes (Gdia_1352, AZL_b04520, GOX2067, APA01_40840)
- mntR (Manganese homeostasis transcriptional regulator MntR, DtxR family): 4 of 4 genomes (Gdia_1353, AZL_b04530, GOX2068, APA01_40860)

Regulog: MntR - Rhodospirillales
Biological process: Manganese homeostasis
Effector: Manganese ion, (Mn2+)
Regulator family: DtxR
